pyriproxyfen
Bombyx mori, Comparative Toxicogenomics Database, MeSH C055613

Pyriproxyfen results in increased expression of mRNA:
- AE19, AE40, AKT1, CNC, CYP9A19, CYP9A20, GSTD1, GSTS1, KEAP1, PI3K21B, S6K (PMID 32800249)

Pyriproxyfen results in decreased expression of mRNA:
- EIF4E1, FIBH, FIB-L, FKH, P25, RPS6, SER3 (PMID 32800249)

Effects on cell and tissue processes:
- [pyriproxyfen results in increased positive regulation of hydrolase activity] which results in increased carboxylic ester hydrolase activity, in Exocrine Glands (PMID 32800249)
- [pyriproxyfen results in increased positive regulation of transferase activity] which results in increased glutathione transferase activity, in Exocrine Glands (PMID 32800249)
- pyriproxyfen results in increased negative regulation of multicellular organism growth, in Body Regions (PMID 32800249)
- pyriproxyfen results in increased oxidoreductase activity, acting on paired donors, with incorporation or reduction of molecular oxygen, reduced flavin or flavoprotein as one donor, and incorporation of one atom of oxygen, in Exocrine Glands (PMID 32800249)
- [pyriproxyfen results in increased positive regulation of oxidoreductase activity] which results in increased oxidoreductase activity, acting on paired donors, with incorporation or reduction of molecular oxygen, reduced flavin or flavoprotein as one donor, and incorporation of one atom of oxygen, in Exocrine Glands (PMID 32800249)
- pyriproxyfen results in increased positive regulation of hydrolase activity, in Exocrine Glands (PMID 32800249)
- pyriproxyfen results in increased positive regulation of oxidoreductase activity, in Exocrine Glands (PMID 32800249)
- pyriproxyfen results in increased positive regulation of transferase activity, in Exocrine Glands (PMID 32800249)
- pyriproxyfen results in decreased pupation, in Body Regions (PMID 32800249)
